ARG1 variants cause hyperargininemia

Organism: Homo sapiens
Source: Reactome R-HSA-9956514

Parent pathway: Diseases of the urea cycle

ARG1 is a cytosolic enzyme that is highly expressed in the liver and expressed at a lower level in the kidney. It catalyzes the final step of the urea cycle, the conversion of L-arginine to urea and L-ornithine (Di Costanzo et al, 2005). Arginase 1 deficiency, also known as argininemia (OMIM 207800) is an autosomal recessive inborn error of metabolism that is characterized by elevated arginine levels and leads to spastic paraparesis, neurological and developmental delays. Unlike other urea cycle defects, hyperammonemia is not a common manifestation of arginase 1 deficiency (reviewed in Diez-Fernandez et al, 2018).
Evidence (PubMed): 16141327, 29726057

Steps:

Reaction 1: ARG1 variants don't synthesize urea and ornithine
Mutations in ARG1 lead to Arginase 1 deficiency, also known as argininemia (OMIM 207800) (reviewed in Diez-Fernandez et al, 2018; Sun et al, 2020). The following variants have been identified in patients and are generally classified as pathogenic or likely pathogenic in ClinVar. They are annotated as candidates or members depending on the extent to which they have been biochemically characterized.
Variants that destabilize protein structure:
Candidates:
ARG1 R21* (Cardoso et al, 1999)
ARG1 A125V (Wu et al, 2013)
ARG1 R180T (Wu et al, 2013)
ARG1 T290S (Grody et al, 1992)
ARG1 R291* (Grody et al, 1992)
Members:
ARG1 I11T (Carvalho et al, 2012; Uchino et al, 1995)
ARG1 G27D (Carvalho et al, 2012)
ARG1 G74D (Carvalho et al, 2012)
ARG1 G138V (Uchino et al, 1995)
ARG1 R308Q (Carvalho et al, 2012)
Variants that affect residues involved in catalysis and substrate binding:
Candidates:
ARG1 W122* (Uchino et al, 1992; Wu et al, 2013)
ARG1 T134I (Carvalho et al, 2012)
ARG1 G235R (Uchino et al, 1992; Wu et al, 2013)
Failed reaction: it does not take place, and no products form. Normal inputs: L-Arg + H2O
Compartment: cytosol
Defective catalyst: ARG1 variant trimers, lacking its normal arginase activity (EC 3.5.3.1)
Where:
  L-Arg = L-argininium(1+)
  ARG1 variant trimers = complex of 3 ARG1 variants
  ARG1 variants = any of ARG1 variants that disrupt enzyme active site, ARG1 variants that disrupt enzyme stability and folding
  ARG1 variants that disrupt enzyme active site = any of ARG1 W122*, ARG1 T134I, ARG1 G235R
  ARG1 variants that disrupt enzyme stability and folding = any of ARG1 I11T, ARG1 G27D, ARG1 G74V, ARG1 G138V, ARG1 G235R, ARG1 R308Q, ARG1 R21*, ARG1 A125V, ARG1 R180T, ARG1 T290S, ARG1 R291*
Evidence (PubMed): 1598908, 23859858, 1463019, 10502833, 20301338, 22959135, 7649538, 29726057

Genes (1): ARG1